MNXR122679: reaction in the MetaNetX namespace

Reaction: Heliocide H2 + a reduced two electron carrier = beta-myrcene + hemigossypolone + Acceptor
Not balanced or not checked.
Compounds:
- Heliocide H2 (MNXM18318; chebi:176028), C25H30O5, charge 0, SMILES CC(C)=CCCC1=CCC2(C)C(=O)C3=C(C(=O)C2C1)C(C=O)=C(O)C(O)=C3C(C)C
- a reduced two electron carrier (MNXM36; metacycM:Donor-H2), H4*, charge 0, SMILES [H][*]([H])([H])[H]
- beta-myrcene (MNXM2022; chebi:17221), C10H16, charge 0, SMILES C=CC(=C)CCC=C(C)C
- hemigossypolone (MNXM738948; metacycM:CPD-9749), C15H15O5, charge -1, SMILES CC(C)C1=C2C(=O)C(C)CC(=O)C2=C(C=O)C([O-])=C1O
- Acceptor (MNXM8975; keggC:C00028)

The same reaction in each source database:
- MetaCyc RXN-9177: hemigossypolone + beta-myrcene + an oxidized electron carrier => heliocide H2 + a reduced two electron carrier
- ModelSEED rxn46912: Myrcene + Acceptor + hemigossypolone = HH2 + Donor-H2
